Ligand: fibroblast growth factor 10 (FGF10)
Organism: Homo sapiens

Receptors in cell-cell communication lists:
FGFR1-4: listed by Kirouac 2010